Pathway: L-isoleucine biosynthesis
Organism: Geobacter sulfurreducens (strain ATCC 51573 / DSM 12127 / PCA)

Class: Amino-acid biosynthesis

Sub-pathway: 2-oxobutanoate from L-threonine
Step 1 of 1: L-threonine ammonia-lyase, gene tdcB (GSU0486), UniProt Q74FW6, EC 4.3.1.19, 4.3.1.17
  L-threonine = 2-oxobutanoate + NH4(+) [RHEA:22108] PMID:18245290
  L-serine = pyruvate + NH4(+) [RHEA:19169] PMID:18245290
  Cofactors: pyridoxal 5'-phosphate
  Evidence for the pathway: experimental (PMID:18245290)

Sub-pathway: 2-oxobutanoate from pyruvate
Step 1 of 3: (R)-citramalate synthase, gene cimA (GSU1798), UniProt Q74C76, EC 2.3.3.21
  pyruvate + acetyl-CoA + H2O = (3R)-citramalate + CoA + H(+) [RHEA:19045] PMID:18245290
  Evidence for the pathway: experimental (PMID:18245290)

Sub-pathway: L-isoleucine from 2-oxobutanoate
Step 2 of 4: Ketol-acid reductoisomerase (NADP(+)), gene ilvC (GSU1909), UniProt Q74BW9, EC 1.1.1.86
  (2R)-2,3-dihydroxy-3-methylbutanoate + NADP(+) = (2S)-2-acetolactate + NADPH + H(+) [RHEA:22068]
  (2R,3R)-2,3-dihydroxy-3-methylpentanoate + NADP(+) = (S)-2-ethyl-2-hydroxy-3-oxobutanoate + NADPH + H(+) [RHEA:13493]
  Cofactors: Mg(2+)
  Function: Involved in the biosynthesis of branched-chain amino acids (BCAA). Catalyzes an alkyl-migration followed by a ketol-acid reduction of (S)-2-acetolactate (S2AL) to yield (R)-2,3-dihydroxy-isovalerate. In the isomerase reaction, S2AL is rearranged via a Mg-dependent methyl migration to produce 3-hydroxy-3-methyl-2-ketobutyrate (HMKB). In the reductase reaction, this 2-ketoacid undergoes a metal-dependent reduction by NADPH to yield (R)-2,3-dihydroxy-isovalerate.
  Evidence for the pathway: by sequence model
Step 3 of 4: Dihydroxy-acid dehydratase, gene ilvD (GSU1912), UniProt Q74BW7, EC 4.2.1.9
  (2R)-2,3-dihydroxy-3-methylbutanoate => 3-methyl-2-oxobutanoate + H2O [RHEA:24809]
  (2R,3R)-2,3-dihydroxy-3-methylpentanoate => (S)-3-methyl-2-oxopentanoate + H2O [RHEA:27694]
  Cofactors: [2Fe-2S] cluster, Mg(2+)
  Function: Functions in the biosynthesis of branched-chain amino acids. Catalyzes the dehydration of (2R,3R)-2,3-dihydroxy-3-methylpentanoate (2,3-dihydroxy-3-methylvalerate) into 2-oxo-3-methylpentanoate (2-oxo-3-methylvalerate) and of (2R)-2,3-dihydroxy-3-methylbutanoate (2,3-dihydroxyisovalerate) into 2-oxo-3-methylbutanoate (2-oxoisovalerate), the penultimate precursor to L-isoleucine and L-valine, respectively.
  Evidence for the pathway: by sequence model
